Possible Homo sapiens genes, matched automatically to the figure's text: DST, TGFB1, ERVK-9, ERVK-11, ERVK-19, SMAD1, SMAD4, SMAD5, SMAD6, SMAD7, SMAD9, SMAD2, SMAD3

Caption: Schematic of BPA regulation mechanism that enhances stemness. Upon BPA exposure, the TGF-β1 signaling pathway is activated via the ERRα-BPA complex that is bound to the TGF-β1 gene promoter, resulting in the enhancement of human NSC stemness and the inhibition of cell differentiation. BPA, bisphenol A; NSCs, neural stem cells.
Paper: Roles of ERRα and TGF-β signaling in stemness enhancement induced by 1 µM bisphenol A exposure via human neural stem cells. Panpan Dong, et al. Exp Ther Med. 2022 Feb;23(2):164. PMC8753968, F8
Pathway figure: ERRA and TGFB signaling in stemness enhancement induced by 1 µM bisphenol A exposure via human neural stem cells
